Schematic presentation of a model highlighting the probable mode of action of AMA on placental development
Cationic antimicrobial peptide, magainin down-regulates secretion of pro-inflammatory cytokines by early placental cytotrophoblasts. G. Anupa, et al. Reprod Biol Endocrinol. 2015;13:121. PMC4636767, Fig. 5

Schematic presentation of a model highlighting the probable mode of action of AMA on placental development. Typically, Toll-like receptors (TLRs) mediated action in cytotrophoblasts under the influence of adequate stimuli from decidual cells, T-cells, B-cells, macrophages and NK cells at maternal-fetal interface results in elaboration of a group of cyto/chemokines (CCL2, CCL3, CCL5, CXCL10, IL1, IL6, IL16, IL-2RA, MIF and TNF) which are associated with inflammatory and tolerogenic activities. Substantial evidence suggests that Toll-like receptor signaling pathway involving IL1, IL6, and TNF is critical during early placental development. As shown, many of these cytokines via specific receptors and associated molecules with down-stream engagement of effector moieties (e.g., NF-kB, ERK, MAPK, IP3, DAG and p53) regulate different cellular processes (e.g., inflammatory responses, cell survival, growth, proliferation, migration and apoptosis) on homotypic and heterotypic cells as shown by dashed arrows. The helical peptide like AMA with cationic moieties negatively affects the above-mentioned process at multiple levels as shown by gray arrows. Thus, AMA peptides putatively affect a variety of different cellular outcomes, depending upon the peptide concentrations and the nature of its interactions with cell membranes and membrane proteins, resulting in inadequacy of cellular homeostasis. The cytokines upregulated by AMA are shown in blue italics and down-regulated ones by AMA are shown in red italics. For further details, see the section and relevant references [, , –, –, , , –]

Candidate Homo sapiens genes, from OCR of the figure and alias matching: CCL2, CCL3, CCL5, CXCL10, IL6, IL16, IL2RA, TNF, MIF
